A compound

Properties
Formula: C20H24N2OS
Exact mass: 340.1609
Mol weight: 340.48

Name of this compound: Propiomazine
KEGG compound C07405

Comment
Same as: D02361

Cross-references
CAS: 362-29-8
PubChem: 9609
ChEBI: 8491
J-GLOBAL: J5.699E
